HGF: innate immunity interactions
Curated in InnateDB. Organism: Homo sapiens.

HGF interacts with Lcn2 (physical association). coimmunoprecipitation, duct epithelial cell, collecting duct cell line, PMID 15637066; far western blotting, PMID 15637066